Knl1 mouse PMID:31197172
Organism: Mus musculus
Type: Gene Ontology causal activity model
Gene products: Knl1

Steps, upstream to downstream:
1. activity of Knl1 [mutant phenotype: PMID 31197172]
   is causally upstream of or within head development [mutant phenotype: PMID 31197172]
2. activity of Knl1 [mutant phenotype: PMID 31197172]
   is causally upstream of or within spindle checkpoint signaling [mutant phenotype: PMID 31197172]
3. activity of Knl1 [mutant phenotype: PMID 31197172]
   is causally upstream of or within step 4 (chromosome segregation) [mutant phenotype: PMID 31197172]
4. chromosome segregation
   occurs in: progenitor cell [PMID 31197172]
5. activity of Knl1 [mutant phenotype: PMID 31197172]
   is causally upstream of or within positive regulation of intrinsic apoptotic signaling pathway in response to DNA damage by p53 class mediator [mutant phenotype: PMID 31197172]
6. activity of Knl1 [mutant phenotype: PMID 31197172]
   is causally upstream of or within step 7 (phagocytosis) [mutant phenotype: PMID 31197172]
7. phagocytosis
   occurs in: microglial cell [PMID 31197172]
8. activity of Knl1 [mutant phenotype: PMID 31197172]
   is causally upstream of or within DNA damage response [mutant phenotype: PMID 31197172]